TET2 (Homo sapiens): relations recorded in PhosphoSitePlus

TET2 has its phosphorylation controlled by FGFR3 [PMID 33097695]; JAK2 [PMID 30944118]; PRKAA1 [PMID 18669648, 19690332, 21659604, 21712546, 23186163, 23749302 and 6 more].